# Indorenate hydrochloride (USAN)
KEGG drug D04533

Properties:
- Formula: C13H16N2O3. HCl
- Exact mass: 284.0928
- Mol weight: 284.74

Efficacy:
- Antihypertensive, Serotonin receptor agonist

Targets:
- HTR1

Pathways of the targets:
- Neuroactive ligand-receptor interaction (hsa04080)
- Serotonergic synapse (hsa04726)

Interactions:
- Drug interaction

Class:
- Neuropsychiatric agent
- DG01483  5-HT1A-receptor agonist
- Analgesic
- DG01484  5-HT1B-receptor agonist
- DG01485  5-HT1D-receptor agonist
- DG01518  5-HT1B/1D-receptor agonist

Classification:
- Drug groups > Neuropsychiatric agent > DG01483  5-HT1A-receptor agonist
- Drug groups > Analgesic > DG01484  5-HT1B-receptor agonist
- Drug groups > Analgesic > DG01485  5-HT1D-receptor agonist
- Drug groups > Analgesic > DG01518  5-HT1B/1D-receptor agonist
- Target-based classification of drugs > G Protein-coupled receptors > Rhodopsin family > Serotonin > HTR1

Cross-references:
- CAS: 72318-55-9
- PubChem: 47206380
- LigandBox: D04533
